RHEA:72815: N(omega),N(omega)-dimethyl-L-arginine(in) + L-lysine(out) = N(omega),N(omega)-dimethyl-L-arginine(out) + L-lysine(in)

Left side:
- N(omega),N(omega)-dimethyl-L-arginine [Nω,Nω-dimethyl-L-argininium(1+)] (inside): CHEBI:58326; formula C8H19N4O2, charge 1; SMILES CN(C)C(=[NH2+])NCCC[C@H]([NH3+])C(=O)[O-]
- L-lysine [L-lysinium(1+)] (outside): CHEBI:32551; formula C6H15N2O2, charge 1; SMILES [NH3+]CCCC[C@H]([NH3+])C(=O)[O-]
Right side:
- N(omega),N(omega)-dimethyl-L-arginine [Nω,Nω-dimethyl-L-argininium(1+)] (outside): CHEBI:58326; formula C8H19N4O2, charge 1; SMILES CN(C)C(=[NH2+])NCCC[C@H]([NH3+])C(=O)[O-]
- L-lysine [L-lysinium(1+)] (inside): CHEBI:32551; formula C6H15N2O2, charge 1; SMILES [NH3+]CCCC[C@H]([NH3+])C(=O)[O-]
Reaction SMILES (left to right): CN(C)C(=[NH2+])NCCC[C@H]([NH3+])C(=O)[O-].[NH3+]CCCC[C@H]([NH3+])C(=O)[O-]>>CN(C)C(=[NH2+])NCCC[C@H]([NH3+])C(=O)[O-].[NH3+]CCCC[C@H]([NH3+])C(=O)[O-]
Status: approved, transport across a membrane, chemically balanced.

Enzymes curated in Swiss-Prot (1 proteins, 1 organisms):
- Homo sapiens (Human): SLC25A2, Mitochondrial ornithine transporter 2 (Q9BXI2; experimental; PMID:26403849)

Literature: PMID:26403849
